MNXR198212: UDP-glucose:anthocyanin 3'-O-beta-D-glucosyltransferase

Reaction: UDP (MNXM1102128) + Delphinidin 3,5,3'-triglucoside (MNXM1370314) + H(+) (MNXM1) = UDP-alpha-D-glucose (MNXM1364019) + Delphin (MNXM1371156)
Mass and charge balanced.
Compounds:
- UDP (MNXM1102128; chebi:58223), C9H11N2O12P2, charge -3, SMILES O=C1C=CN([C@@H]2O[C@H](COP(=O)([O-])OP(=O)([O-])[O-])[C@@H](O)[C@H]2O)C(=O)N1
- Delphinidin 3,5,3'-triglucoside (MNXM1370314; seedM:cpd15030), C33H40O22, charge 0, SMILES O=C1C=C2OC(C3=CC(O)=C(O)C(O[C@@H]4O[C@H](CO)[C@@H](O)[C@H](O)[C@H]4O)=C3)=C(O[C@@H]3O[C@H](CO)[C@@H](O)[C@H](O)[C@H]3O)C=C2C(O[C@@H]2O[C@H](CO)[C@@H](O)[C@H](O)[C@H]2O)=C1
- H(+) (MNXM1; mnx:PROTON), H, charge 1, SMILES [H+]
- UDP-alpha-D-glucose (MNXM1364019; chebi:58885), C15H22N2O17P2, charge -2, SMILES O=C1C=CN([C@@H]2O[C@H](COP(=O)([O-])OP(=O)([O-])O[C@H]3O[C@H](CO)[C@@H](O)[C@H](O)[C@H]3O)[C@@H](O)[C@H]2O)C(=O)N1
- Delphin (MNXM1371156; seedM:cpd15028), C27H30O17, charge 0, SMILES O=C1C=C2OC(C3=CC(O)=C(O)C(O)=C3)=C(O[C@@H]3O[C@H](CO)[C@@H](O)[C@H](O)[C@H]3O)C=C2C(O[C@@H]2O[C@H](CO)[C@@H](O)[C@H](O)[C@H]2O)=C1
EC numbers: 2.4.1.238 (delphinidin 3,5-di-O-glucoside 3'-O-glucosyltransferase)

The same reaction in each source database:
- ModelSEED rxn07702 (UDP-glucose:anthocyanin 3'-O-beta-D-glucosyltransferase; R07912): UDP-glucose + Delphin = UDP + Delphinidin 3,5,3'-triglucoside
- ModelSEED rxn24708 (RXN-8231.c): Delphin + UDP-GLUCOSE = UDP + Delphinidin 3,5,3'-triglucoside
